Curated chemical-gene interactions, Comparative Toxicogenomics Database
Organism: Rodentia

The compound results in decreased activity of protein:
- ADRA2B (PMID 21251949)

Compound: amitraz (MeSH C014983)
